Enzyme: methylamine dehydrogenase (amicyanin)
EC 1.4.9.1
Class: Oxidoreductases > Acting on the CH-NH2 group of donors > With a copper protein as acceptor
Systematic name: methylamine:amicyanin oxidoreductase (deaminating)
Also called: amine dehydrogenase; primary-amine dehydrogenase; amine: (acceptor) oxidoreductase (deaminating); primary-amine:(acceptor) oxidoreductase (deaminating)

Reaction:
methylamine + H2O + 2 amicyanin = formaldehyde + NH3 + 2 reduced amicyanin

Reactions in KEGG:
Methylamine + H2O + 2 Amicyanin <=> Formaldehyde + Ammonia + 2 Reduced amicyanin + 2 H+ (R00606)

Substrates:
methylamine; H2O; amicyanin

Products:
formaldehyde; NH3; reduced amicyanin

Pathways:
Methane metabolism (map00680)
Metabolic pathways (map01100)
Microbial metabolism in diverse environments (map01120)

Comment:
Contains tryptophan tryptophylquinone (TTQ) cofactor. The enzyme oxidizes aliphatic monoamines and diamines, histamine and ethanolamine, but not secondary and tertiary amines, quaternary ammonium salts or aromatic amines.

Orthologs:
quinohemoprotein amine dehydrogenase (qhpA, K08685)
methylamine dehydrogenase light chain (mauA, K15228)
methylamine dehydrogenase heavy chain (mauB, K15229)

History:
EC 1.4.9.1 created 1978 as EC 1.4.99.3, modified 1986, transferred 2011 to EC 1.4.98.1, transferred 2011 to EC 1.4.9.1

References:
de Beer R et al. The prosthetic group of methylamine dehydrogenase from Pseudomonas AM1: evidence for a quinone structure. Biochim Biophys Acta 622:370-4 (1980) PMID:6246962
Eady RR and Large PJ. Purification and properties of an amine dehydrogenase from Pseudomonas AM1 and its role in growth on methylamine. Biochem J 106:245-55 (1968) PMID:4388687
Eady RR and Large PJ. Microbial oxidation of amines. Spectral and kinetic properties of the primary amine dehydrogenase of Pseudomonas AM1. Biochem J 123:757-71 (1971) PMID:5124384
Cavalieri C et al. Structural comparison of crystal and solution states of the 138 kDa complex of methylamine dehydrogenase and amicyanin from Paracoccus versutus. Biochemistry 47:6560-70 (2008) PMID:18512962
Meschi F et al. Amicyanin transfers electrons from methylamine dehydrogenase to cytochrome c-551i via a ping-pong mechanism, not a ternary complex. J Am Chem Soc 132:14537-45 (2010) PMID:20873742
